Key branches of the insulin signaling cascade
The NOX4 pathway as a source of selective insulin resistance and responsiveness. Xiangdong Wu, et al. Arterioscler Thromb Vasc Biol. ;32(5):1236-1245. PMC3398464, F1

Key branches of the insulin signaling cascade. Hypolipidemic and hypoglycemic pathways that are normally triggered by insulin are indicated in blue, whereas insulin-stimulated pathways that activate lipogenesis and MAP kinases are shown in red. Solid lines represent recognized pathways; dotted lines are less well-characterized or putative. Pointed arrowheads indicate stimulation of the immediately downstream molecule or process; flat arrowheads indicate inhibition. Thus, endpoints that receive signals from the insulin receptor via pathways with an even number of flat arrowheads (0 or 2) are activated by insulin (Gluc uptake, TG-rich lipoprotein clearance, both mechanisms for Lipogenesis, Remnant lipoprotein clearance, and phosphorylations of ERK). Pathways with an odd number of flat arrowheads are inhibited by insulin (PTEN, PTPases, and Gluconeogenesis). Specific sites that become phosphorylated (p) upon insulin stimulation are indicated within yellow ovals, and numbers indicate residues in human sequences. Lipogenesis-I refers to lipogenesis that becomes activated independently from new protein synthesis; Lipogenesis-D depends on new protein synthesis.Abbreviations: ACC, acetyl-CoA carboxylase-1; ACL, ATP citrate lyase; AKT/PKB, protein kinase B; Apoc3, apolipoprotein C-III; CAV1, caveolin-1; ER, endoplasmic reticulum; ERK, extracellular signal-regulated kinase; FOXO1, forkhead box O1A; Gluc, glucose; GLUT translcn, translocation of facilitated glucose transporters; GRB2, growth factor receptor-binding protein 2; GSK3β, glycogen synthase kinase 3β; HSPG, heparan sulfate proteoglycan; IRS, insulin receptor substrate; MEK, MAP/ERK kinase; mTORC, mammalian target of rapamycin complex; NOX4, NAD(P)H oxidase 4; PDPK1, 3′-phosphoinositide-dependent protein kinase 1; Pepck, phosphoenolpyruvate carboxykinase 1; PI3Ks, isoforms of phosphatidylinositol 3′-kinase; PRAS40, proline-rich AKT substrate of 40kDa; PTEN, phosphatase and tensin homolog deleted on chromosome 10; PTPases, protein-tyrosine phosphatases such as PTP1B; RAF, v-raf-1 murine leukemia viral oncogene homolog 1; RAS, rat sarcoma guanosine-nucleotide-binding protein; RHEB, RAS homolog enriched in brain; S6K1, ribosomal protein S6 kinase 1; SHC, Src homologous and collagen-like protein; SOS1, son of sevenless (Drosophila) homolog 1; Srebp1c, sterol regulatory element-binding protein-1c, which its discoverers originally named adipocyte determination- and differentiation-dependent factor 1 (ADD1); SULF2, heparan sulfate glucosamine-6-O-endosulfatase-2; TG, triglyceride; TSC2, tuberin.

Automatic matches of the figure's words to Homo sapiens gene names (unchecked): NOX4, CAV1, IRS1, IRS2, PTEN, PDPK1, GRB2, SULF2, TSC2, RHEB, APOC3
